Immunomodulatory effects of short-chain fatty acids (SCFAs) within the tumor microenvironment (TME)
Strategic modulation of the gastrointestinal microbiome to enhance pancreatic cancer immunotherapy. Satveer Jagwani, et al. Drug Discov Today. 2025 Dec;30(12). PMC12875293, F1

Immunomodulatory effects of short-chain fatty acids (SCFAs) within the tumor microenvironment (TME). SCFAs enhance interleukin-10 (IL-10) production in T helper 1 (Th1) cells through signal transducer and activator of transcription 3 (STAT3)- and mammalian target of rapamycin (mTOR)-mediated upregulation of B lymphocyte-induced maturation protein 1 (BLIMP1). In CD8+ T cells, butyrate and pentanoate promote IL-12 and IL-2 expression, respectively, via histone deacetylase (HDAC) inhibition. Acetate enhances CD8+ T cell responses by downregulating poliovirus receptor (PVR)/CD155 expression in cancer cells through phosphoinositide 3-kinase (PI3K)–protein kinase B (AKT) pathway suppression. SCFAs also induce IL-22 expression in CD4+ T cells and innate lymphoid cells (ILCs) through hypoxia inducible factor 1α (HIF1α) and aryl hydrocarbon receptor (AhR) activation or via the STAT3–mTOR axis. Although butyrate enhances anti-programmed death 1 (PD1) antibody efficacy by modulating T cell infiltration, it might impair cytotoxic T lymphocyte-associated antigen 4 (CTLA4) blockade responses and hinder dendritic cell maturation. Additionally, SCFAs contribute to tumor cell apoptosis through multiple mechanisms. Reproduced, from Ref. (p40)

Possible Homo sapiens genes, matched automatically to the figure's text: ID2, MTOR, AHR, STAT3, CD4, EHMT2, TIGIT, CD86, CD80, CD28
